Arsenic (part 2 of 41)
Homo sapiens, Comparative Toxicogenomics Database, MeSH D001151

Arsenic results in increased methylation of promoter:
- AAR2, ADM, ALDOA, ANAPC16, ANO1, ARID3C, ARPC2, ARSJ, ASIC3, ASPHD1, ATP11AUN, BCDIN3D, BICRAL, BRF2, BTAF1, BTBD3, C6orf58, CCDC140, CCDC150, CCDC68, CCDC83, CCNO, CENPE, CFAP300, CHORDC1, CLP1, COL24A1, COXFA4L2, CROT, CRTC1, CSTF2, CXXC5, DAAM2, DCAKD, DMRTA2, DUSP3, EEF1E1, ENDOG, EPB41L5, FAM149B1, FAM156A, FAM53A, FBXO45, FOXF1, FOXP1, GCK, GLTP, GNA11, GNPDA1, GSC, GTSE1, HAT1, HDHD3, HOXB5, HOXB9, HSD17B10, HSPD1P7, ICE2, INTS6L, KCNA4, KCNJ14, KIF25, KLF16, KLHL32, KNTC1, KRR1, KRT27, KRT83, LINC02875, MAGIX, MASTL, MECOM, MED18, MIR489, MMP15, MMRN2, MON2, MPI, MSX1, NCAN, NDUFS2, NDUFV1, NFIL3, NIPSNAP1, NKX2-6, NR1H2, NRBP2, NUP62CL, OASL, OSR1, PALM, PATL1, PCDHGA12, PDGFRA, PHF20, PIGZ, PLEKHA8, PMEPA1, POLD4, PPAT, PRDM2, PRPS1, PSMC6, PTBP1, PTPN9, RASA1, RASGEF1B, RBPJ, RGS9, RHBDF1, RHOQ, RIIAD1, RNF20, RPLP0P1, S1PR1, S1PR5, SELENOM, SIVA1, SLC10A5, SLC49A4, SMARCD2, SMPDL3A, SNAI3, SNORD43, SORBS1, SOS2, SPTBN2, STAT4, SUFU, SV2A, TBR1, TCEAL3, TIMM50, TPD52L2, TRIM29, TSC22D3, UBE2E2, USP44, UTF1, UTP25, UVSSA, WARS2, WDR88, YBX2, ZBTB8A, ZNF230, ZNF271P, ZNF414, ZNF524, ZNF665 (PMID 21291286)
- ZNF782, ZNF875, ZSWIM2 (PMID 21291286)
- CDKN2A, TP53 (PMID 16251483)
- CYP27B1, SOX1 (PMID 31135185)
- KEAP1, NFE2L2 (PMID 29247444)
- MLH1, MSH2 (PMID 29499398)
- PRSS3, RASSF1 (PMID 15987713)
- DAPK1 (PMID 23872714)

Arsenic affects the expression of protein:
- ACVR1B, ACVR2A, ACVR2B, ANGPT1, ARTN, BIK, BMP2, BMPER, BMPR1A, BMPR2, BPIFA1, CCL14, CCL19, CCL21, CCL24, CCL28, CCN2, CCN3, CCN4, CCR1, CCR2, CCR3, CCR4, CCR6, CCR8, CD27, CD80, CER1, CFC1, CRIM1, CRLF2, CTLA4, CXCL1, CXCL16, CXCL9, CXCR3, CXCR4, CXCR5, DEFB4A, DKKL1, DLK1, EDA2R, EDAR, EML2, ERBB4, EREG, ESM1, F3, FGF11, FGF12, FGF16, FGF17, FGF19, FGF23, FGF6, FRZB, GDF10, GFRA1, HCRT, HRG, ICAM5, IFNAR2, IL38, IL1RAP, IL7R, INHBA, INHBB, INHBC, INSR, LIFR, LTB, MFGE8, MFRP, MIF, MSTN, NBL1, NCAM1, NEUROD1, NID1, NRCAM, NRG1, NRG2, NRG3, NRP2, NRTN, NTF3, PDGFC, PDGFD, PECAM1, PF4, PSPN, PTGDR2, PTX3, S100A12, S1PR1, SFRP4, SMAD1, SMAD5, SMAD9, TGFBR2, TIMP2, TNFRSF11A, TNFRSF12A, TNFRSF13C, TNFRSF17, TNFRSF19, TNFRSF1B, TNFSF12, TNFSF15, VEGFB (PMID 24675094)
- IFNG, IL1B, LEP, TNF (PMID 20940111)
- CDKN2A, TP53 (PMID 17450239)

Arsenic results in increased methylation of gene:
- AACSP1, ANKK1, ATG2A, BMPR1B, CCDC68, CD151, CDKN2A, CIITA, CRACR2B, DOCK1, DRC10, DUSP16, EPHA8, ERC2, FEZF2, FGL2, FUOM, GAS1, GDF6, GRIK5, HPS4, ITM2C, KCNA7, KDELR1, KDELR3, KHSRP, KIAA1755, LAMA5, LARGE2, LHX8, LIN28B, LINC02913, LRRFIP1, LTK, LURAP1L, LYPLA2, MIR148A, MR1, NEGR1, ODAD3, PANK1, PCDHGA5, PCDHGB5, PDCD4, PDE3A, PFN4, PIK3IP1, POU4F1, PRAC2, PRSS12, PTCHD4, RGL3, RIPK3, RRAS, SNORD49A, SULT1B1, SULT4A1, TAPBPL, TERC, TESPA1, TNFRSF10B, TNFSF10, TPGS1, UBE2N, VAV1, VPS8, ZNF679, ZNF710 (PMID 24525453)
- CD2, CD58, HLA-DQA1, IL10, IL13, IL32, IL9, IRF1, IRF4, IRF7, IRF8, LINC01881, MIR106A, ZNF200 (PMID 27838757)
- BIVM, BMP3, CUTA, EBF2, FAM24B, HOXA11, HSPH1, IRX3, ISM1, NMNAT2, ZFP28 (PMID 38030093)
- AQP1, ARID5B, H6PD, SLC22A5 (PMID 30746931)
- IGH, PLA2G2C, SLC4A4, SQSTM1 (PMID 25325195)
- FRMD4A, ITGB1, MBNL2 (PMID 31135185)
- KRTAP2-2, LINC00410, TFR2 (PMID 28242323)
- NES, NTM (PMID 25922126)
- ACKR3 (PMID 34624384)

Arsenic results in increased expression of protein:
- CS, ERP29, GOT2, GRPEL1, HSPA1L, HSPA5, HSPA9, HSPD1, KRT1, MDH2, NUCLEOLIN, NPM1, P4HB, PCK1, PDIA3, PLEC, PRDX5, PRKDC, SET, SHMT1, SLC3A2, TKT, XRCC5 (PMID 19818359)
- ATP5F1B, CCND1, MT-CO2, MT-ND4, NDUFS3, PPARGC1A, SDHA, TFAM, UQCRC1 (PMID 21514422)
- CTLA4, FOXP3, GZMB, PRF1, TGFB1 (PMID 32735129)
- IL10, IL17A, IL6, KRT10 (PMID 35363433)
- ALPL, CTNNB1, GSK3B (PMID 30890376)
- AURKA, E2F1, TP53 (PMID 23174854)
- CRP, ICAM1, VCAM1 (PMID 23761297)
- GCLC, GCLM, GSS (PMID 18487201)
- MAP1LC3B, NQO1, SQSTM1 (PMID 27413109)
- NOTCH1, SMAD2, SMAD3 (PMID 39617304)
- ABCC2, ABCC4 (PMID 25752797)
- APOBEC3B, FTO (PMID 34998823)
- BCL2, PCNA (PMID 12899209)
- CLDN4, OCLN (PMID 24349408)
- H2AX, RAG1 (PMID 31822296)
- KRT5, VIM (PMID 33047385)
- MMP2, MMP9 (PMID 26721309)
- AGO2 (PMID 39802611)
- ATF3 (PMID 34364923)
- B2M (PMID 24679086)
- CDH2 (PMID 36861143)
- CDK1 (PMID 25868784)
- CXCL8 (PMID 16084078)
- DICER1 (PMID 38423337)
- ERCC2 (PMID 24473091)
- HMOX1 (PMID 20478284)
- KEAP1 (PMID 14567983)
- KRT6A (PMID 18414623)
- MDM2 (PMID 35821281)
- MT3 (PMID 16854967)
- MTOR (PMID 25586904)
- NOX1 (PMID 22552367)
- OGG1 (PMID 21332098)
- OSGIN1 (PMID 29248574)
- PTPN6 (PMID 35031324)
- SERPINF1 (PMID 30408888)
- SUMO1 (PMID 38723480)
- TGFA (PMID 17056473)
- TUG1 (PMID 37864286)
- UGT1A1 (PMID 36720308)
- VEGFA (PMID 25559853)
- WNT3A (PMID 23108036)

Arsenic results in decreased expression of protein:
- ALDH3A1, ANXA1, ENO1, MYH14, NME1-NME2, PAICS, TUBA8, TUBB2B, TUBB4B, TUBB, VCL, YWHAE (PMID 19818359)
- CTSD, ECHS1, HNRNPK, NDUFS3, NOS2, NOS3, PSMD13, RPLP0 (PMID 25110733)
- LIG3, LIG4, PARP1, POLB, PRKDC, TOP2B, XRCC1, XRCC4 (PMID 21332098)
- ADIPOQ, CEBPA, CEBPB, PPARG (PMID 23108036)
- CDH1, ESR1, KRT8, PGR (PMID 33047385)
- CFL1, CLDN3, HTRA1 (PMID 36861143)
- CHAT, MAP2 (PMID 37624150)
- CYP11A1, STAR (PMID 36068745)
- FTO, IGF2BP3 (PMID 38723480)
- IL2, TNF (PMID 24924402)
- IL7, LTF (PMID 19167470)
- ITGB1, PTK2 (PMID 16420308)
- MMP3, SIRT3 (PMID 39617304)
- DEFB1 (PMID 18511430)
- ERCC1 (PMID 16882524)
- FABP4 (PMID 36989998)
- KAT8 (PMID 32735129)
- NFATC3 (PMID 31822296)
- NFE2L2 (PMID 35821281)
- OGG1 (PMID 20478284)
- PRL (PMID 19595304)
- PTEN (PMID 25586904)
- SCGB1A1 (PMID 24679086)
- TP53 (PMID 28785074)

Arsenic results in decreased methylation of gene:
- C1GALT1C1, CD27, CD40, CD6, CLEC3B, CYP2U1, FAM168B, FAM50B, IL36A, LINC00837, MIR5087, NFATC1, PEAK3, PVT1, RHOH, SCGB3A1, SNX1, TMEM72, ZNF696 (PMID 27838757)
- ABR, CD37, EFNA1, EML2, FAM110D, FCER2, H2AC1, KRT36, LCN8, NELFB, PRDM16, RNF144A, SEMA4G, SEMA5B, SRSF10, TMEM105 (PMID 31135185)
- AFF1, SPSB1 (PMID 30746931)
- HYAL1, S100P (PMID 25922126)
- SEC31A (PMID 28242323)

Arsenic results in increased expression of:
- ALKBH5, FTO, HNRNPA2B1, HNRNPC, IGF2BP3, METTL14, METTL3, RBM15, RBMX, VIRMA, WTAP, YTHDC1, YTHDC2, YTHDF1, YTHDF2, YTHDF3, ZC3H13 (PMID 35363433)
- MIR184, MIR425, MIR433, MIR576 (PMID 30114287)
- NFE2L1, TFAM (PMID 21235219)
- CCNB1 (PMID 25868784)
- MIR29A (PMID 29107899)

Arsenic results in increased ubiquitination of protein:
- CCDC50, CLIC4, DDB1, EEF2, ERH, HNRNPU, HSPA8, LAMB2, MACROH2A1, NSFL1C, NUDT21, PHGDH, SEC62, SLC16A3, TMEM45A, TPM1, TPM2, TUBA1A, TUBB6, USP24, VCP, VIM, YWHAQ (PMID 35994080)
- PML (PMID 36880596)
- USP7 (PMID 35821281)

Arsenic results in decreased ubiquitination of protein:
- CHIC2, CLDN11, DDIT4, FADS2, GJA1, HMGCR, ITGA5, ITM2B, ITM2C, JAK1, LOX, LSS, NBR1, PSMD4, RP1, RPL15, RPS18, SDC2, SDC4, SLC3A2, TMEM59, TTYH3, CFAP44, WIZ (PMID 35994080)
- HMOX1 (PMID 35821281)

Arsenic results in decreased methylation of promoter:
- H1-1, MYEOV, PTH2R, SHFL, UNKL, USHBP1, ZNF267 (PMID 31135185)
- CAMTA1, CCDC57, LYRM2 (PMID 26771251)
- EGR1, PTGS2, SOCS3 (PMID 35490796)
- ERCC2 (PMID 24473091)
- INPPL1 (PMID 23315758)
- ZNF343 (PMID 21291286)

Arsenic affects the expression of:
- MIR142, MIR320C1, MIR320C2, MIR423, MIR454 (PMID 30457847)
- ERCC6, OGG1, SOD2, XPC (PMID 21235219)

Arsenic results in increased phosphorylation of protein:
- JAK1, JAK2, MAPK8 (PMID 35031324)
- MAPK1, MAPK3 (PMID 25273566)
- GSK3B (PMID 22552367)
- PTK2 (PMID 18215454)
- STAT3 (PMID 25559853)

Arsenic results in decreased methylation of 3' UTR:
- DAND5, ERC2, FAIM2, GINS3, LCN8, TBC1D24 (PMID 31135185)
- APOBEC3B (PMID 34998823)

Arsenic results in increased mutagenesis of gene:
- BRIP1, RAD50, UIMC1 (PMID 32920123)
- GYPA (PMID 17029826)
- KRAS (PMID 32344290)
- TP53 (PMID 15967209)

Arsenic results in decreased expression of:
- MIR29C, MIR381, MIR452, MIR487B, MIR494, MIR590 (PMID 30114287)

Arsenic analog results in increased phosphorylation of protein:
- AKT1, MAPK1, MAPK3, STAT3 (PMID 24582688)

Arsenic metabolite affects the expression of mRNA:
- MAPT, NEFH, NEFL, NEFM (PMID 17553662)

Arsenic results in increased activity of protein:
- ABCC1 (PMID 18487201)
- ACO1 (PMID 16386771)
- RET (PMID 21195159)

Arsenic results in increased expression of protein alternative form:
- ICAM1, VCAM1 (PMID 17938729)
- EGFR (PMID 17453740)

Arsenic results in decreased activity of protein:
- GLS (PMID 19428935)
- SOD1 (PMID 38423337)
- USP7 (PMID 35821281)

Arsenic results in decreased methylation of 5' UTR:
- MFAP2, SPSB1, SQSTM1 (PMID 31135185)

Arsenic results in increased secretion of protein:
- EGF (PMID 36861143)
- MMP9 (PMID 25273566)

Arsenic results in increased expression of gene:
- IL17A, IL6 (PMID 35363433)

Arsenic results in increased expression of protein modified form:
- MAP1LC3B, MTOR (PMID 29248574)

Arsenic binds to protein:
- MT1A (PMID 16984198)
- PKM (PMID 17499915)

Arsenic affects the localization of protein:
- NFATC3 (PMID 31822296)
- YAP1 (PMID 28524356)

Arsenic results in increased stability of mRNA:
- APOBEC3B (PMID 34998823)

Arsenic results in increased methylation of 5' UTR:
- B3GALT5 (PMID 31135185)

Arsenic affects the activity of protein:
- CAT (PMID 23353816)

Arsenic affects the methylation of promoter:
- CDH1 (PMID 30220071)

Arsenic results in increased methylation of promoter alternative form:
- CDKN2A (PMID 23073540)

Arsenic results in increased methylation of protein:
- H3-4 (PMID 21385672)

Arsenic results in increased acetylation of protein:
- HMOX1 (PMID 35821281)

Arsenic results in decreased expression of gene:
- IL10 (PMID 35363433)

Arsenic results in decreased secretion of protein:
- IL2 (PMID 15116095)

Arsenic affects the methylation of 3' UTR:
- MCM5 (PMID 26771251)

Arsenic affects the methylation of:
- PALM2AKAP2 (PMID 25304211)

Arsenic results in decreased expression of protein alternative form:
- PGR (PMID 33047385)

Arsenic results in increased degradation of protein:
- PML (PMID 18408734)

Arsenic results in increased activity of protein alternative form:
- RET (PMID 21195159)

Arsenic affects the phosphorylation of protein:
- STAT3 (PMID 35031324)

Arsenic results in decreased methylation of exon:
- TP53 (PMID 21756780)

Arsenic results in decreased phosphorylation of protein:
- TP53 (PMID 24473091)

Arsenic results in increased expression of protein mutant form:
- TP53 (PMID 12899209)

Arsenic results in increased mutagenesis of exon:
- TP53 (PMID 21756780)

Interactions in context:
- [[sodium arsenite results in increased abundance of Arsenic] co-treated with [manganese chloride results in increased abundance of Manganese]] results in decreased expression of AAAS mRNA (PMID 39836092)
- [sodium arsenite results in increased abundance of Arsenic] which results in decreased expression of AAAS mRNA (PMID 39836092)
- [[sodium arsenite results in increased abundance of Arsenic] co-treated with [manganese chloride results in increased abundance of Manganese]] results in increased expression of AACS mRNA (PMID 39836092)
- [sodium arsenate results in increased abundance of Arsenic] which results in decreased expression of AADACL2 mRNA (PMID 32525701)
- [sodium arsenate results in increased abundance of Arsenic] which results in decreased expression of AAK1 mRNA (PMID 32525701)
- [sodium arsenite results in increased abundance of Arsenic] which results in decreased expression of AAMDC mRNA (PMID 39836092)
- [[sodium arsenite results in increased abundance of Arsenic] co-treated with [manganese chloride results in increased abundance of Manganese]] results in increased expression of AASDHPPT mRNA (PMID 39836092)
- [sodium arsenite results in increased abundance of Arsenic] which results in increased expression of AASDHPPT mRNA (PMID 39836092)
- [[sodium arsenite results in increased abundance of Arsenic] co-treated with [manganese chloride results in increased abundance of Manganese]] results in increased expression of AATF mRNA (PMID 39836092)
- [sodium arsenite results in increased abundance of Arsenic] which results in increased expression of AATF mRNA (PMID 39836092)
- ABCA1 protein affects the susceptibility to Arsenic (PMID 29951962)
- [sodium arsenite results in increased abundance of Arsenic] which results in increased expression of ABCA1 mRNA (PMID 39836092)
- [sodium arsenate results in increased abundance of Arsenic] which results in decreased expression of ABCA12 mRNA (PMID 32525701)
- [[sodium arsenite results in increased abundance of Arsenic] co-treated with [manganese chloride results in increased abundance of Manganese]] results in decreased expression of ABCA2 mRNA (PMID 39836092)
- [[sodium arsenite results in increased abundance of Arsenic] co-treated with [manganese chloride results in increased abundance of Manganese]] results in decreased expression of ABCA5 mRNA (PMID 39836092)
- [sodium arsenite results in increased abundance of Arsenic] which results in decreased expression of ABCA5 mRNA (PMID 39836092)
- [[sodium arsenite results in increased abundance of Arsenic] co-treated with [manganese chloride results in increased abundance of Manganese]] results in decreased expression of ABCA7 mRNA (PMID 39836092)
- [sodium arsenite results in increased abundance of Arsenic] which results in decreased expression of ABCA7 mRNA (PMID 39836092)
- ABCB1 protein affects the susceptibility to Arsenic (PMID 29951962)
- ABCB1 protein results in increased export of Arsenic (PMID 12387749)
- [[sodium arsenite results in increased abundance of Arsenic] co-treated with [manganese chloride results in increased abundance of Manganese]] results in increased expression of ABCB6 mRNA (PMID 39836092)
- [sodium arsenite results in increased abundance of Arsenic] which results in increased expression of ABCB6 mRNA (PMID 39836092)
- ABCC1 protein results in increased export of Arsenic (PMID 12387749)
- [Arsenic results in increased activity of ABCC1 protein] which results in increased export of Arsenic (PMID 18487201)
- [Palmitic Acid co-treated with Arsenic] affects the expression of ABCC1 mRNA (PMID 33736254)
- [sodium arsenite results in increased abundance of Arsenic] which results in decreased expression of ABCC10 mRNA (PMID 39836092)
- ABCC2 protein results in increased transport of Arsenic (PMID 25752797)
- [Palmitic Acid co-treated with Arsenic] results in increased expression of ABCC2 mRNA (PMID 33736254)
- [sodium arsenate results in increased abundance of Arsenic] which results in increased expression of ABCC3 mRNA (PMID 32525701)
- ABCC4 protein results in increased transport of Arsenic (PMID 25752797)
- oltipraz promotes the reaction [ABCC4 protein results in increased transport of Arsenic] (PMID 25752797)
- [[sodium arsenite results in increased abundance of Arsenic] co-treated with [manganese chloride results in increased abundance of Manganese]] results in decreased expression of ABCD4 mRNA (PMID 39836092)
- [sodium arsenite results in increased abundance of Arsenic] which results in decreased expression of ABCD4 mRNA (PMID 39836092)
- [[sodium arsenite results in increased abundance of Arsenic] co-treated with [manganese chloride results in increased abundance of Manganese]] results in increased expression of ABCE1 mRNA (PMID 39836092)
- [sodium arsenate results in increased abundance of Arsenic] which results in decreased expression of ABCG4 mRNA (PMID 32525701)
- [sodium arsenate results in increased abundance of Arsenic] which results in decreased expression of ABHD12B mRNA (PMID 32525701)
- [[sodium arsenite results in increased abundance of Arsenic] co-treated with [manganese chloride results in increased abundance of Manganese]] results in increased expression of ABHD16A mRNA (PMID 39836092)
- [sodium arsenite results in increased abundance of Arsenic] which results in increased expression of ABHD16A mRNA (PMID 39836092)
- [[sodium arsenite results in increased abundance of Arsenic] co-treated with [manganese chloride results in increased abundance of Manganese]] results in decreased expression of ABHD2 mRNA (PMID 39836092)
- [sodium arsenite results in increased abundance of Arsenic] which results in decreased expression of ABHD2 mRNA (PMID 39836092)
- [[sodium arsenite results in increased abundance of Arsenic] co-treated with [manganese chloride results in increased abundance of Manganese]] results in increased expression of ABHD4 mRNA (PMID 39836092)
- [sodium arsenate results in increased abundance of Arsenic] which results in increased expression of ABI3BP mRNA (PMID 32525701)
- [sodium arsenate results in increased abundance of Arsenic] which results in increased expression of ABL2 mRNA (PMID 32525701)
- [[sodium arsenite results in increased abundance of Arsenic] co-treated with [manganese chloride results in increased abundance of Manganese]] results in increased expression of ABLIM1 mRNA (PMID 39836092)
- [sodium arsenite results in increased abundance of Arsenic] which results in increased expression of ABLIM1 mRNA (PMID 39836092)
- [sodium arsenate results in increased abundance of Arsenic] which results in increased expression of ABLIM2 mRNA (PMID 32525701)
- [sodium arsenite results in increased abundance of Arsenic] which results in decreased expression of ABR mRNA (PMID 39836092)
- [sodium arsenite results in increased abundance of Arsenic] which results in increased expression of ABTB2 mRNA (PMID 39836092)
- [sodium arsenite results in increased abundance of Arsenic] which results in decreased expression of ACAA2 mRNA (PMID 39836092)
- [[sodium arsenite results in increased abundance of Arsenic] co-treated with [manganese chloride results in increased abundance of Manganese]] results in decreased expression of ACACA mRNA (PMID 39836092)
- [sodium arsenite results in increased abundance of Arsenic] which results in decreased expression of ACACA mRNA (PMID 39836092)
- [[sodium arsenite results in increased abundance of Arsenic] co-treated with [manganese chloride results in increased abundance of Manganese]] results in decreased expression of ACAD8 mRNA (PMID 39836092)
- [sodium arsenite results in increased abundance of Arsenic] which results in decreased expression of ACAD8 mRNA (PMID 39836092)
- [sodium arsenate results in increased abundance of Arsenic] which results in decreased expression of ACAD9 mRNA (PMID 32525701)
- [[sodium arsenite results in increased abundance of Arsenic] co-treated with [manganese chloride results in increased abundance of Manganese]] results in decreased expression of ACAD9 mRNA (PMID 39836092)
- [sodium arsenite results in increased abundance of Arsenic] which results in decreased expression of ACAD9 mRNA (PMID 39836092)
- [sodium arsenate results in increased abundance of Arsenic] which results in decreased expression of ACADVL mRNA (PMID 32525701)
- [sodium arsenate results in increased abundance of Arsenic] which results in increased expression of ACAP1 mRNA (PMID 32525701)
- [[sodium arsenite results in increased abundance of Arsenic] co-treated with [manganese chloride results in increased abundance of Manganese]] results in decreased expression of ACAP3 mRNA (PMID 39836092)
- [sodium arsenite results in increased abundance of Arsenic] which results in decreased expression of ACAT2 mRNA (PMID 39836092)
- [[sodium arsenite results in increased abundance of Arsenic] co-treated with [manganese chloride results in increased abundance of Manganese]] results in increased expression of ACBD3 mRNA (PMID 39836092)
- [sodium arsenite results in increased abundance of Arsenic] which results in increased expression of ACBD3 mRNA (PMID 39836092)
- [sodium arsenite results in increased abundance of Arsenic] which results in increased expression of ACBD5 mRNA (PMID 39836092)
- [[sodium arsenite results in increased abundance of Arsenic] co-treated with [manganese chloride results in increased abundance of Manganese]] results in decreased expression of ACBD6 mRNA (PMID 39836092)
- [sodium arsenite results in increased abundance of Arsenic] which results in decreased expression of ACE2 mRNA (PMID 36669534)
- [sodium arsenite results in increased abundance of Arsenic] which results in decreased expression of ACE2 protein (PMID 36669534)
- [sodium arsenate results in increased abundance of Arsenic] which results in decreased expression of ACER1 mRNA (PMID 32525701)
- [sodium arsenate results in increased abundance of Arsenic] which results in increased expression of ACER3 mRNA (PMID 32525701)
- [[sodium arsenite results in increased abundance of Arsenic] co-treated with [manganese chloride results in increased abundance of Manganese]] results in increased expression of ACER3 mRNA (PMID 39836092)
- [Palmitic Acid co-treated with Arsenic] affects the expression of ACKR3 mRNA (PMID 33736254)
- [[sodium arsenite results in increased abundance of Arsenic] co-treated with [manganese chloride results in increased abundance of Manganese]] results in decreased expression of ACOT2 mRNA (PMID 39836092)
- [[sodium arsenite results in increased abundance of Arsenic] co-treated with [manganese chloride results in increased abundance of Manganese]] results in increased expression of ACOT7 mRNA (PMID 39836092)
- [sodium arsenite results in increased abundance of Arsenic] which results in increased expression of ACOT7 mRNA (PMID 39836092)
- [[sodium arsenite results in increased abundance of Arsenic] co-treated with [manganese chloride results in increased abundance of Manganese]] results in increased expression of ACOX3 mRNA (PMID 39836092)
- [sodium arsenate results in increased abundance of Arsenic] which results in decreased expression of ACP3 mRNA (PMID 32525701)
- [sodium arsenate results in increased abundance of Arsenic] which results in decreased expression of ACP7 mRNA (PMID 32525701)
- [[sodium arsenite results in increased abundance of Arsenic] co-treated with [manganese chloride results in increased abundance of Manganese]] results in decreased expression of ACSF2 mRNA (PMID 39836092)
- [sodium arsenite results in increased abundance of Arsenic] which results in decreased expression of ACSF2 mRNA (PMID 39836092)
- [[sodium arsenite results in increased abundance of Arsenic] co-treated with [manganese chloride results in increased abundance of Manganese]] results in increased expression of ACSL4 mRNA (PMID 39836092)
- [sodium arsenite results in increased abundance of Arsenic] which results in increased expression of ACSL4 mRNA (PMID 39836092)
- 2,2',4,4'-tetrabromodiphenyl ether promotes the reaction [[sodium arsenite results in increased abundance of Arsenic] which results in increased expression of ACTA2 mRNA] (PMID 39922519)
- [sodium arsenite co-treated with and results in increased abundance of Arsenic] promotes the reaction [2,2',4,4'-tetrabromodiphenyl ether results in increased expression of ACTA2 mRNA] (PMID 39922519)
- [sodium arsenite results in increased abundance of Arsenic] which results in increased expression of ACTA2 mRNA (PMID 39922519)
- [sodium arsenite results in increased abundance of Arsenic] which results in decreased expression of ACTR1B mRNA (PMID 39836092)
- [[sodium arsenite results in increased abundance of Arsenic] co-treated with [manganese chloride results in increased abundance of Manganese]] results in increased expression of ACTR3 mRNA (PMID 39836092)
- [sodium arsenite results in increased abundance of Arsenic] which results in increased expression of ACTR3 mRNA (PMID 39836092)
- [sodium arsenite results in increased abundance of Arsenic] which results in increased expression of ACTR3B mRNA (PMID 39836092)
- [[sodium arsenite results in increased abundance of Arsenic] co-treated with [manganese chloride results in increased abundance of Manganese]] results in increased expression of ACTR6 mRNA (PMID 39836092)
- [sodium arsenite results in increased abundance of Arsenic] which results in increased expression of ACTR6 mRNA (PMID 39836092)
- [sodium arsenite results in increased abundance of Arsenic] which results in decreased expression of ADA mRNA (PMID 39836092)
- [sodium arsenite results in increased abundance of Arsenic] which results in decreased expression of ADAM12 mRNA (PMID 39836092)
- [sodium arsenate results in increased abundance of Arsenic] which results in increased expression of ADAMTS1 mRNA (PMID 32525701)
- [[sodium arsenite results in increased abundance of Arsenic] co-treated with [manganese chloride results in increased abundance of Manganese]] results in increased expression of ADAMTS1 mRNA (PMID 39836092)
- [sodium arsenite results in increased abundance of Arsenic] which results in increased expression of ADAMTS1 mRNA (PMID 39836092)
- [[sodium arsenite results in increased abundance of Arsenic] co-treated with [manganese chloride results in increased abundance of Manganese]] results in increased expression of ADAMTS12 mRNA (PMID 39836092)
- [sodium arsenite results in increased abundance of Arsenic] which results in increased expression of ADAMTS12 mRNA (PMID 39836092)
- [[sodium arsenite results in increased abundance of Arsenic] co-treated with [manganese chloride results in increased abundance of Manganese]] results in decreased expression of ADAMTS2 mRNA (PMID 39836092)
- [sodium arsenite results in increased abundance of Arsenic] which results in decreased expression of ADAMTS2 mRNA (PMID 39836092)
- [[sodium arsenite results in increased abundance of Arsenic] co-treated with [manganese chloride results in increased abundance of Manganese]] results in increased expression of ADAMTSL1 mRNA (PMID 39836092)
- [sodium arsenite results in increased abundance of Arsenic] which results in decreased expression of ADAMTSL4 mRNA (PMID 39836092)
- [[sodium arsenite results in increased abundance of Arsenic] co-treated with [manganese chloride results in increased abundance of Manganese]] results in decreased expression of ADAMTSL5 mRNA (PMID 39836092)
- [sodium arsenate results in increased abundance of Arsenic] which results in decreased expression of ADAP2 mRNA (PMID 32525701)
- [sodium arsenite results in increased abundance of Arsenic] which results in increased expression of ADAR mRNA (PMID 39836092)
- [[sodium arsenite results in increased abundance of Arsenic] co-treated with [manganese chloride results in increased abundance of Manganese]] results in decreased expression of ADARB1 mRNA (PMID 39836092)
- [sodium arsenite results in increased abundance of Arsenic] which results in decreased expression of ADARB1 mRNA (PMID 39836092)
- [sodium arsenite results in increased abundance of Arsenic] which results in increased expression of ADAT2 mRNA (PMID 39836092)
- [[sodium arsenite results in increased abundance of Arsenic] co-treated with [manganese chloride results in increased abundance of Manganese]] results in increased expression of ADCY3 mRNA (PMID 39836092)
- [sodium arsenite results in increased abundance of Arsenic] which results in decreased expression of ADCY9 mRNA (PMID 39836092)
- [[sodium arsenite results in increased abundance of Arsenic] co-treated with [manganese chloride results in increased abundance of Manganese]] results in decreased expression of ADD1 mRNA (PMID 39836092)
- [sodium arsenite results in increased abundance of Arsenic] which results in decreased expression of ADD1 mRNA (PMID 39836092)
- [[sodium arsenite results in increased abundance of Arsenic] co-treated with [manganese chloride results in increased abundance of Manganese]] results in decreased expression of ADD3 mRNA (PMID 39836092)
- [sodium arsenite results in increased abundance of Arsenic] which results in decreased expression of ADD3 mRNA (PMID 39836092)
- [[sodium arsenite results in increased abundance of Arsenic] co-treated with [manganese chloride results in increased abundance of Manganese]] results in decreased expression of ADGRA2 mRNA (PMID 39836092)
- [sodium arsenite results in increased abundance of Arsenic] which results in decreased expression of ADGRA2 mRNA (PMID 39836092)
- ADGRE1 mRNA results in decreased susceptibility to Arsenic (PMID 17976673)
- [[sodium arsenite results in increased abundance of Arsenic] co-treated with [manganese chloride results in increased abundance of Manganese]] results in increased expression of ADGRE5 mRNA (PMID 39836092)
- [sodium arsenite results in increased abundance of Arsenic] which results in increased expression of ADGRE5 mRNA (PMID 39836092)
- [[sodium arsenite results in increased abundance of Arsenic] co-treated with [manganese chloride results in increased abundance of Manganese]] results in decreased expression of ADGRG6 mRNA (PMID 39836092)
- [sodium arsenite results in increased abundance of Arsenic] which results in decreased expression of ADGRG6 mRNA (PMID 39836092)
- [sodium arsenate results in increased abundance of Arsenic] which results in decreased expression of ADGRL1 mRNA (PMID 32525701)
- [[sodium arsenite results in increased abundance of Arsenic] co-treated with [manganese chloride results in increased abundance of Manganese]] results in decreased expression of ADGRL1 mRNA (PMID 39836092)
- [sodium arsenite results in increased abundance of Arsenic] which results in decreased expression of ADGRL2 mRNA (PMID 39836092)
- [sodium arsenate results in increased abundance of Arsenic] which results in decreased expression of ADH7 mRNA (PMID 32525701)
- ADIPOQ gene SNP affects the susceptibility to Arsenic (PMID 29723618)
- [sodium arsenite results in increased abundance of Arsenic] which results in decreased expression of ADIPOQ protein (PMID 36989998)
- T 0070907 promotes the reaction [Arsenic results in decreased expression of ADIPOQ protein] (PMID 23108036)
- [sodium arsenite results in increased abundance of Arsenic] which results in increased expression of ADIPOR1 mRNA (PMID 39836092)
